Pectin degradation in Yersinia pestis bv. Antiqua (strain Angola)

Class: Glycan metabolism

Sub-pathway: 2-dehydro-3-deoxy-D-gluconate from pectin
Step 4 of 5: 4-deoxy-L-threo-5-hexosulose-uronate ketol-isomerase, gene kduI (YpAngola_A2642), UniProt A9R0C4, EC 5.3.1.17
  5-dehydro-4-deoxy-D-glucuronate = 3-deoxy-D-glycero-2,5-hexodiulosonate [RHEA:23896]
  Cofactors: Zn(2+)
  Function: Catalyzes the isomerization of 5-dehydro-4-deoxy-D-glucuronate to 3-deoxy-D-glycero-2,5-hexodiulosonate.
  Evidence for the pathway: by sequence model
